OptFlux repository model iHZ565: Reactions with no subsystem
Organism: Sinorhizobium meliloti 1021
11 reactions.

reaction | equation | compartment | EC | gene rule | PMID
EX_Hc: Exchange_Flux | homocitrate [extra_organism] <-> hc [boundary] | several | - | - | -
EX_n2: Exchange_Flux | Nitrogen [boundary] -> nitrogen [extra_organism] | several | - | - | -
EX_[NifS]-SH2: Exchange_Flux | [NifS]-SH2+ [extra_organism] <-> [NifS]-SH2 [boundary] | several | - | - | -
EX_ala: Exchange_Flux | L-Alanine [extra_organism] -> ala-L [boundary] | several | - | - | -
EX_glu: Exchange_Flux | UDP [extra_organism] <-> glu-L [boundary] | several | - | - | -
EX_inostol: Exchange_Flux | Myo-Inositol [boundary] -> myo-Inositol [extra_organism] | several | - | - | -
EX_asp: Exchange_Flux | L-Aspartate [extra_organism] -> asp-L [boundary] | several | - | - | -
EX_nh4: Exchange_Flux | nh4(e) [extra_organism] -> Ammonium [boundary] | several | - | - | -
EX_mal: Exchange_Flux | L-Malate [extra_organism] <-> mal-L [boundary] | several | - | - | -
EX_mobd: Exchange_Flux | MoO4 [extra_organism] <-> Molybdate [boundary] | several | - | - | -
EX_thm: Exchange_Flux | Thiamine [extra_organism] <-> Thiamin [boundary] | several | - | - | -